Kinetic measurements of one enzymatic reaction
Fasciola hepatica: peroxiredoxin (EC 1.11.1.15), P91883. Source: Biochemical characterisation of the recombinant peroxiredoxin (FhePrx) of the liver fluke, Fasciola hepatica (PMID 16938293).
  - forward direction; rate law Michaelis-Menten; recombinant; pH 7, 22 °C; kcat 7.6 s^-1, concentration(Reduced thioredoxin) 2e-05 M, kcat/Km(t-Butylhydroperoxide) 4.1e+05 M^-1 s^-1, concentration(t-Butylhydroperoxide) 2.5e-05 to 0.0001 M, Km(t-Butylhydroperoxide) 1.86e-05 M
Mus musculus: prostamide/prostaglandin F2alpha synthase (EC 1.11.1.20), Prxl2b (Q9DB60). Source: Molecular characterization of a novel type of prostamide/prostaglandin F synthase, belonging to the thioredoxin-like superfamily (PMID 18006499).
  - forward direction; tissue brain; rate law Michaelis-Menten; recombinant; pH 7, 24 °C; Km(t-Butylhydroperoxide) 0.0004 M, kcat/Km(t-Butylhydroperoxide) 223.3 M^-1 s^-1, concentration(Reduced thioredoxin) 2e-06 M, kcat 0.09 s^-1, Vmax 4.133e-06 mol s^-1 g^-1

Reaction: Reduced thioredoxin + t-Butylhydroperoxide <-> H2O + Oxidized thioredoxin + t-Butanol (SABIO-RK)
MetaNetX Reaction: MNXR130314